Characterised fungal biosynthetic genes: enfumafungin (FunBGCs)

Organism: Hormonema carpetanum ATCC 74360

Genes, in cluster order
- efuC (AWW17212.1): acetyltransferase EfuC